# Diploptene
KEGG compound C06310
Also called: 22(29)-Hopene; Hop-22(29)-ene

Properties
* Formula: C30H50
* Exact mass: 410.3913
* Mol weight: 410.72

Reactions
* Squalene <=> Diploptene (R07322, EC 5.4.99.17)
* Diploptene + S-Adenosyl-L-methionine + Reduced acceptor <=> Adenosylhopane + L-Methionine + Acceptor (R11112)

Pathways
* Sesquiterpenoid and triterpenoid biosynthesis (map00909)

Classification
* Lipids > PR  Prenol lipids > PR04 Hopanoids
* Secondary metabolites in pathway maps [br08011.html] > Biosynthetic pathways and modules of secondary metabolites

Cross-references
* CAS: 1615-91-4
* PubChem: 8546
* ChEBI: 4648
* LIPIDMAPS: LMPR04000001
* J-GLOBAL: J7.532I
